EC 2.4.2.8: hypoxanthine phosphoribosyltransferase (BRENDA) (part 9 of 13)

Expression:
- mutational HPRT deficiency influences early developmental processes controlling the dopaminergic phenotype, and causes Lesch-Nyhan disease pathogenesis, microarray analysis of HPRT-deficient MN9D cells, phenotype, e.g. with increases in the mRNAs for engrailed 1 and 2, En1 and En2, transcription factors, overview. Restoration of HPRT reverses engrailed overexpression in MN9D cells; Homo sapiens [Ceballos-Picot 2009]

Localisation:
- analysis within malignant colon samples confirms the variable nature of HPRT surface localization within patients; Homo sapiens [Townsend 2018]
- differential localization of alternatively spliced isozymes, overview; Toxoplasma gondii [Chaudhary 2005]
- the mutant enzyme, lacking the targeting signal, is located throughout the parasite, including subcellular organelles such as nucleus and flagellum; Leishmania donovani [Shih 1998]
- cell surface; Homo sapiens [Townsend 2018]
- cytoplasm; Homo sapiens [Kalra 2007]
- cytosol; Artemia sp. [Montero 1991]
- cytosol (isozyme HXGPRT-I lacking the 49-amino acid insertion); Toxoplasma gondii [Chaudhary 2005]
- glycosome (a fuel-metabolizing microbody unique to this parasite, exclusively); Leishmania donovani [Shih 1998]
- membrane; Salmonella enterica subsp. enterica serovar Typhimurium, Escherichia coli [Hochstadt 1978]
- membrane (isozyme HXGPRT-II possessisng the 49-amino acid insertion, localizes to the inner membrane complex (IMC) of the parasite); Toxoplasma gondii [Chaudhary 2005]
- periplasm; Salmonella enterica subsp. enterica serovar Typhimurium, Escherichia coli [Hochstadt 1978]
- plasma membrane (HPRT is strongly associated with the plasma membrane of SW-620 cells); Homo sapiens [Townsend 2018]
- soluble; Zobellia galactanivorans, Homo sapiens, Tursiops truncatus [Acosta 2020, Lopez-Cruz 2016]

Source tissue:
- A-549 cell; Homo sapiens [Spacek 2017]
- acute lymphoblastic leukemia cell; Homo sapiens [Kalra 2007]
- BE(2)-M17 cell (a neuroblastoma cell line); Homo sapiens [Ceballos-Picot 2009]
- blood plasma; Homo sapiens, Tursiops truncatus [Lopez-Cruz 2016]
- brain; Cricetulus griseus, Gallus gallus, Rattus norvegicus, Homo sapiens [Olsen 1978, Veres 1985, Gutensohn 1976, Olsen 1974, Guibinga 2010]
- C32-TG cell (amelanotic human melanoma cell, hypoxanthine phosphoribosyltransferase-negative); Homo sapiens [Garozzo 2010]
- CHO cell; Cricetulus griseus [Kinashi 2009]
- Colo-205 cell; Homo sapiens [Townsend 2018]
- colorectal cancer cell; Homo sapiens [Townsend 2018]
- cyst; Artemia sp. [Montero 1991]
- embryonic stem cell; Mus musculus [Kang 2013]
- erythrocyte; Homo sapiens, Rattus norvegicus, Sus scrofa, Lontra longicaudis, Mirounga angustirostris, Tursiops truncatus [Olsen 1978, Gutensohn 1976, Arnold 1971, Olsen 1977, Muench 1977, Xu 1997, Keough 2005, Ea 2009, Baranowska-Bosiacka 2009, Barjau Perez-Milicua 2015, Lopez-Cruz 2016]
- erythrocyte (of a mentally retarded child and its family members, partial enzyme deficiency); Homo sapiens [Micheli 2002]
- fibroblast; Homo sapiens [Zoref-Shani 2003]
- HEK-293T cell; Homo sapiens [Naesens 2013]
- HL-60 cell (myeloid leukemic cell line); Homo sapiens [Zheng 2006]
- HT-29 cell; Homo sapiens [Townsend 2018]
- JURKAT cell; Homo sapiens [Kalra 2007]
- JURKAT cell (a T-ALL cell line); Homo sapiens [Kalra 2007]
- liver; Bos taurus, Cricetulus griseus, Mus musculus [Flaks 1963, Lukens 1957, Olsen 1974, Hughes 1975]
- lymphocyte (G0 peripheral blood lymphocytes); Homo sapiens [Kumar 2006]
- lymphocyte (from peripheral blood); Homo sapiens [Havla 2009]
- lymphocyte (immature); Homo sapiens [Kalra 2007]
- mononuclear cell; Homo sapiens [Allegretta 2005]
- nauplius; Artemia sp. [Montero 1991]
- neuron; Homo sapiens [Ceballos-Picot 2009]
- neuron (dopaminergic); Homo sapiens [Guibinga 2010]
- NTERA-2 cell; Homo sapiens [Guibinga 2010]
- promastigote; Leishmania donovani [Allen 1989, Shih 1998]
- sporulated oocyst; Cryptosporidium parvum [Doyle 1998]
- SW-620 cell (HPRT is strongly associated with the plasma membrane of SW-620 cells); Homo sapiens [Townsend 2018]
- T-ALL cell; Homo sapiens [Kalra 2007]
- T-lymphocyte; Homo sapiens [Allegretta 2005]
- trophozoite; Giardia intestinalis [Aldritt 1986]
- U-87MG cell; Homo sapiens [Garozzo 2010]
- V-79 cell (tissue culture cells); Cricetulus griseus [Olsen 1974]

Post-translational modification:
- no glycoprotein (no carbohydrate); Homo sapiens [Arnold 1971]
- no glycoprotein (no glucosamine, sialic acid and hexose); Homo sapiens [Muench 1977]

Variants:
- chimeric constructs expressing N-terminal peptides of 11 amino acids from isoform I or of 60 amino acids from isoform II fused to a chloramphenicol acetyl transferase reporter show that the N-terminal domain of isoform II is both necessary and sufficient for membrane association; Toxoplasma gondii [Chaudhary 2005]
- construction of 4 chimeric enzymes with segments of human and Plasmodium falciparum enzymes, altered substrate specificities; Homo sapiens, Plasmodium falciparum [Sujay Subbayya 2000]
- construction of a chimera of Plasmodium falciparum and human HGPRTs, which consists of the core of the protein from the human enzyme and the hood region from the parasite enzyme. Replacement of Tyr197 of human HGPRT by Ile207 in the chimera disrupts the interaction at the AB interface in the absence of PRPP. In the presence of PRPP, the interaction between Pro93 and His26 can restore the AB interface, shifting the chimeric enzyme to a tetrameric state, active site structure, overview; Homo sapiens, Plasmodium falciparum [Gayathri 2008]
- construction of deletion mutant lacking 7 amino acid residues, Y82-S88, of the active site loop II, resulting in highly reduced kcat-values and in increased Km-values for the substrates; Trypanosoma cruzi [Lee 2001]
- construction of mutant lacking the Ser-Lys-Val C-terminal targeting signal, mutant enzyme is located throughout the parasite, including subcellular organelles such as nucleus and flagellum; Leishmania donovani [Shih 1998]
- determination of the frequency of HPRT deficiency within the gout-affected population in Taiwan, overview; Homo sapiens [Wu 2007]
- generation of HPRT gene knock-out mice, the mutant mice show 55% increased expression of the serotonin receptor 2C, HTR2C, semiquantitative realtime RT-PCR expression analysis; Mus musculus [Bertelli 2009]
- genotyping for mutations in the HPRT gene in healthy individuals and Lesch-Nyhan syndrome patients in Japanese population, diverse deletion mutations, detailed overview; Homo sapiens [Yamada 2008]
- induction of HPRT mutations in G0 peripheral blood lymphocytes exposed in vitro to gamma rays at low, 0.0014 Gy/min, and high, 0.85 Gy/min, dose rates, the mutation increases at both high and low radiation rates, dose-rate effect on the induced HPRT mutant frequency correlating inversely with the cell curvival, overview; Homo sapiens [Kumar 2006]
- molecular dynamics simulations of wild-type and in silico W181S, W181T, W181Y, and W181F PfHGXPRT mutants bound to IMP/PPi/Mg2+, overview. Escherichia coli strain Sphi609, (ara, DELTApro-gpt-lac, thi, hpt, pup, purH, J, strA) is a knockout strain for the genes encoding hypoxanthine phosphoribosyltransferase (HPRT) and xanthine-guanine phosphoribosyltransferase (XGPRT). Although activation of the enzyme mutants by IMP increases their catalytic efficiency by about 100fold, it is found that the kcat/Km values for the mutants drop by 5.7 to 75fold when compared with the wild-type enzyme; Plasmodium falciparum [Roy 2016]
- myosmine exhibits small, but significant, mutagenic potential and causes HPRT mutagenesis in nonsmoker lymphocytes, mutation frequency, overview; Homo sapiens [Havla 2009]
- random enzyme mutations induced by neutron irradiation of CHO cells, analysis of the molecular structure of the HPRT mutations and the types of point mutations using direct sequencing of PCR fragments , overview; Cricetulus griseus [Kinashi 2009]
- saturation mutagenesis and complement selection for investigation of functional roles of residues Leu67 and Gly69, sequencing of 70 clones and identification of 30 different mutations, several mutants of L67 or G69 support bacterial growth on minimal medium, but only L67M and G69S can be expressed and purified from overexpressing bacteria, overview; Trypanosoma cruzi [Butterworth 2004]
- saturation mutagenesis for randomly exchange of amino acids of the active site loop II, construction of diverse mutants of the residues S102 to Q112, kinetic analysis and determination of catalytic efficiencies in the forward and reverse reaction, overview; Trypanosoma cruzi [Medrano 2003]
- shRNA knockdown of HPRT gene expression leading toloss of 94% activity, HPRT-deficient NT2 cells demonstrate aberrant expression of several transcription factors and dopaminergic markers; Homo sapiens [Guibinga 2010]
- truncation of the C-terminal stretch of enzyme TcHPRTH6 enhances its catalytic efficiency; Trypanosoma cruzi [Valsecchi 2016]
- wild-type enzyme complements enzyme deficiency of the bacterial enzyme in Escherichia coli; Leishmania donovani [Jardim 1997]
- A192V (naturally occuring mutation of HPRT1 gene, causes HPRT-related hyperuricemia); Homo sapiens [Yamada 2008]
- A64P (naturally occuring mutation of HPRT1 gene, causes the Lesch-Nyhan syndrome); Homo sapiens [Yamada 2008]
- A72G (site-directed mutagenesis, exchange in diphosphate binding site, decreased Km-value for diphosphate and guanine, increased Km-value for 5-phosphoribosyl 1-diphosphate, reduced activity); Giardia intestinalis [Page 1999]
- C105A (prepared via splicing by overlap extension, reduced oxidation ofthe enzyme during storage); Homo sapiens [Keough 1999]
- C205A (prepared via splicing by overlap extension, reduced oxidation ofthe enzyme during storage); Homo sapiens [Keough 1999]
- C22A (prepared via splicing by overlap extension, reduced oxidation ofthe enzyme during storage); Homo sapiens [Keough 1999]
- C22A/C105A/C205A (site-directed mutagenesis, kinetic and physical properties are similar to the wild-type enzyme, but the mutant enzyme is more resistant to oxidation); Homo sapiens [Keough 2005]
- C22A/C105A/C205A (site-directed mutagenesis, the exchanges stabilize the enzyme protein, but kinetic and structural properties of the mutant enzyme are identical to wild-type human HGPRT); Homo sapiens [Keough 2009]
- C23F (naturally occuring mutation of HPRT1 gene, causes HPRT-related hyperuricemia); Homo sapiens [Yamada 2008]
- D150A (reduced activity compared to wild-type, kcat for hypoxanthine, guanine, and xanthine are reduced by 11fold, 296fold, and 8.6fold, respectively, Km value for alpha-D-5-phosphoribosyl 1-diphosphate is reduced by 6.5fold); Toxoplasma gondii [Heroux 1999a]
- D163E (site directed mutagenesis, slightly changed substrate affinities compared to wild-type); Tritrichomonas suis [Munagala 1998b]
- D163N (site-directed mutagensis, exchange of xanthine binding residue, loss of the binding ability and activity against xanthine and XMP); Tritrichomonas suis [Munagala 1998b]
- D185G (naturally occuring mutation of HPRT1 gene, causes HPRT-related hyperuricemia); Homo sapiens [Yamada 2008]
- D31E (identification of another genetic variation within the gout-affected population in Taiwan with mutation on exon 2 with T to G transition at cDNA base 93 resulting in a change from aspartic acid to glutamic acid at position 31); Homo sapiens [Wu 2007]
- D44V (naturally occuring mutation of HPRT1 gene, causes the Lesch-Nyhan syndrome); Homo sapiens [Yamada 2008]
- E196A (site-directed mutagenesis, the mutant shows increased activity compared to the wild-type enzyme); Homo sapiens [Canyuk 2008]
- E196D (site-directed mutagenesis, the mutant shows increased activity compared to the wild-type enzyme); Homo sapiens [Canyuk 2008]
- E196Q (site-directed mutagenesis, the mutant shows increased activity compared to the wild-type enzyme); Homo sapiens [Canyuk 2008]
- E196R (site-directed mutagenesis, the mutant shows increased activity compared to the wild-type enzyme); Homo sapiens [Canyuk 2008]
- E196V (a naturally occuring mutation that leads to the Lesch-Nyhan syndrome); Homo sapiens [Canyuk 2008]
- F162L (site directed mutagenesis, no effect on purine base specificity); Tritrichomonas suis [Munagala 1998b]
- F197W (the mutant shows reduced activity compared tot he wild type enzyme); Plasmodium falciparum [Roy 2015b]
- F199C (a naturally occuring mutation T596G, leads to 8% residual HPRT activity and causes juvenile-onset, severe gouty arthritis, nephrolithiasis, and mild neurologic symptoms. Adenine phosphoribosyltransferase, APRT, EC 2.4.2.7, in erythrocytes from subjects with HPRT deficiency is typically increased about 23fold compared with controls. Modeling of the mutated protein for prediction of the mechanisms of partial enzymatic activity); Homo sapiens [Ea 2009]
- F36A (site-directed mutagenesis, unaltered substrate specificity compared to the wild-type enzyme); Homo sapiens [Raman 2004]
- F36E (site-directed mutagenesis, unaltered substrate specificity compared to the wild-type enzyme); Homo sapiens [Raman 2004]
- F36G (site-directed mutagenesis, inactive mutant); Homo sapiens [Raman 2004]
- F36K (site-directed mutagenesis, unaltered substrate specificity compared to the wild-type enzyme); Homo sapiens [Raman 2004]
- F36L (random mutagenesis, mutant phosphoribosylates xanthine, mutant does not bind the purine substrate directly, long-range modulation via loop IV influence the substrate specificity, altered enzyme stability); Homo sapiens [Raman 2004]
- F36L (wild-type human enzyme does not accept xanthine as substrate, mutant F36L does catalyze the conversion of xanthine to XMP with a kcat much lower than those of hypoxanthine and guanine and fails to perturb the pKa of XMP); Homo sapiens [Gogia 2011]
- F36W (site-directed mutagenesis, unaltered substrate specificity compared to the wild-type enzyme); Homo sapiens [Raman 2004]
- G140D (naturally occuring mutation of HPRT1 gene, causes the Lesch-Nyhan syndrome); Homo sapiens [Yamada 2008]
- G69S (reduced activity compared to the wild-type enzyme); Trypanosoma cruzi [Butterworth 2004]
- G70E (naturally occuring mutation in an Argentine individual, the patient shows the HRND phenotype, determination of the altered urine purine alkaloid metabolite contents); Homo sapiens [Larovere 2007]
- G70E (naturally occuring mutation of HPRT1 gene, causes the Lesch-Nyhan syndrome); Homo sapiens [Yamada 2008]
- G70R (naturally occuring mutation of HPRT1 gene, causes the Lesch-Nyhan syndrome); Homo sapiens [Yamada 2008]
- G71A (site-directed mutagenesis, no activity); Giardia intestinalis [Page 1999]
- G71E (site-directed mutagenesis, no activity); Giardia intestinalis [Page 1999]
- G71R (site-directed mutagenesis, no activity); Giardia intestinalis [Page 1999]
- H204X (naturally occuring mutation of HPRT1 gene, causes the Lesch-Nyhan syndrome); Homo sapiens [Yamada 2008]
- H60R (naturally occuring mutation of HPRT1 gene, causes no altered phenotype compared to the wild-type enzyme); Homo sapiens [Yamada 2008]
- I104G (site directed mutagenesis, increased Km values for hypoxanthine, guanine, and xanthine); Tritrichomonas suis [Munagala 1998b]
- I137T (DNA sequence determination and identification of the naturally occurring point mutation in the conserved 5-phosphoribosyl-1-diphosphate binding motif, causing a variant of Lesch-Nyhan syndrome, the mutation affects the affinity of the enzyme for 5-phosphoribosyl-1-diphosphate through structural alterations); Homo sapiens [Zoref-Shani 2003]
- I9S (naturally occuring mutation of HPRT1 gene, causes the Lesch-Nyhan syndrome); Homo sapiens [Yamada 2008]
- K134Q (site directed mutagenesis, mutant recognizes adenine as substrate in addition, but less efficient than mutant K134S); Tritrichomonas suis [Munagala 1998b]
- K134S (site directed mutagenesis, mutant recognizes adenine as substrate in addition, increased Km values for hypoxanthine, guanine, and xanthine); Tritrichomonas suis [Munagala 1998b]
- K159E (naturally occuring mutation of HPRT1 gene, causes HPRT-related hyperuricemia); Homo sapiens [Yamada 2008]
- K68A (conformational changes, shifted catalytic loop closer to the active site); Homo sapiens [Wang 2001]
- L147F (natural occuring point mutation leading to enzyme deficiency, which is not correlated with a physiological syndrome); Homo sapiens [Micheli 2002]
- L147P (naturally occuring mutation of HPRT1 gene, causes HPRT-related hyperuricemia); Homo sapiens [Yamada 2008]
- L160I (site-directed mutagenesis, crystal structure determination); Caldanaerobacter subterraneus subsp. tengcongensis [You 2003]
- L44F (site-directed mutagenesis, mutant does not phosphoribosylate guanine and xanthine, modulation via loop IV influence the substrate specificity, altered enzyme stability); Plasmodium falciparum [Raman 2004]
- L44F (site-directed mutagenesis, temperature-sensitive mutant, no complementation of an enzyme-deficient Escherichia coli strain at 42°C, only at 20°C and 37°C); Plasmodium falciparum [Raman 2005]
- L65P (naturally occuring mutation of HPRT1 gene, causes the Lesch-Nyhan syndrome); Homo sapiens [Yamada 2008]
- L67M (highly reduced activity with hypoxanthine compared to the wild-type enzyme, mutant is not active with guanine); Trypanosoma cruzi [Butterworth 2004]
- L68P (naturally occuring mutation in an Argentine individual, the patient shows the LND phenotype, determination of the altered urine purine alkaloid metabolite contents); Homo sapiens [Larovere 2007]
- L68R (naturally occuring mutation in an Argentine individual, the patient shows the LND phenotype, determination of the altered urine purine alkaloid metabolite contents); Homo sapiens [Larovere 2007]
- L78Q (naturally occuring mutation of HPRT1 gene, causes the Lesch-Nyhan syndrome); Homo sapiens [Yamada 2008]
- M54L (naturally occuring mutation of HPRT1 gene, causes the Lesch-Nyhan syndrome); Homo sapiens [Yamada 2008]
- P24R (naturally occuring mutation of HPRT1 gene, causes the Lesch-Nyhan syndrome); Homo sapiens [Yamada 2008]
- P25T (naturally occuring mutation of HPRT1 gene, causes HPRT-related hyperuricemia); Homo sapiens [Yamada 2008]
- Q144X (naturally occuring nonsense mutation of HPRT1 gene, exchange of 430C-T, causes the Lesch-Nyhan syndrome); Homo sapiens [Yamada 2008]
- R155E (site directed mutagenesis, reduced affinity to GMP and XMP, catalysation of the forward reaction with guanine and xanthine at accelerated rates, 15fold increased Km for xanthine); Tritrichomonas suis [Munagala 1998b]
- R155K (site directed mutagenesis, reduced affinity to GMP and XMP, catalysation of the forward reaction with guanine and xanthine at accelerated rates, insensitive to phenylglyoxal); Tritrichomonas suis [Munagala 1998b]
- R48H (naturally occuring mutation in an Argentine individual, the patient shows the HRND phenotype, determination of the altered urine purine alkaloid metabolite contents); Homo sapiens [Larovere 2007]
- R51X (naturally occuring mutation of HPRT1 gene, causes the Lesch-Nyhan syndrome); Homo sapiens [Yamada 2008]
- S103R (the mutation is associated with Gout arthritis and shows strongly reduced activity compared to the wild type enzyme); Legionella pneumophila [Zhang 2016]
- S162R (naturally occuring mutation of HPRT1 gene, causes the Lesch-Nyhan syndrome); Homo sapiens [Yamada 2008]
- S95A (site-directed mutagenesis, dramatic reduction of catalytic activity, weak complementation of bacterial enzyme deficient strain); Leishmania donovani [Jardim 1997]
- S95C (site-directed mutagenesis, 2-3fold reduction of kcat, weak complementation of bacterial enzyme deficient strain); Leishmania donovani [Jardim 1997]
- S95E (site-directed mutagenesis, dramatic reduction of catalytic activity, no complementation of bacterial enzyme deficient strain); Leishmania donovani [Jardim 1997]
- S95T (site-directed mutagenesis, 2-3fold reduction of kcat, complementation of bacterial enzyme deficient strain); Leishmania donovani [Jardim 1997]
- T124P (naturally occuring mutation of HPRT1 gene, causes HPRT-related hyperuricemia); Homo sapiens [Yamada 2008]
- T139P (naturally occuring mutation of HPRT1 gene, causes the Lesch-Nyhan syndrome); Homo sapiens [Yamada 2008]
- T47K (site-directed mutagenesis, exchange of diphosphate binding site residue, 4-10fold decreased Km for diphosphate compared to the wild-type); Tritrichomonas suis [Munagala 1998a]
- T70K (site-directed mutagenesis, exchange in diphosphate binding site, 6.7fold lower Km-value for diphosphate, lower Km for guanine, 2fold increase in Km-value for 5-phosphoribosyl 1-diphosphate, reduced activity); Giardia intestinalis [Page 1999]
- T70K/A72G (site-directed mutagenesis, exchange in diphosphate binding site, decreased Km-value for diphosphate and guanine, increased Km-value for 5-phosphoribosyl 1-diphosphate, reduced activity); Giardia intestinalis [Page 1999]
- V158G (naturally occuring mutation of HPRT1 gene, causes HPRT-related hyperuricemia); Homo sapiens [Yamada 2008]
- V188A (naturally occuring mutation of HPRT1 gene, causes HPRT-related hyperuricemia); Homo sapiens [Yamada 2008]
- W181F (site-directed mutagenesis of residue Trp181 in loop III', the mutant shows an over 5fold decreased xanthine phosphoribosylation activity compared to wild-type and an increase in Km for 5-phospho-alpha-D-ribose 1-diphosphate (PRPP)); Plasmodium falciparum [Roy 2016]

References:
[Montero 1991] Montero, C.; Llorente, P. Artemia purine phosphoribosyltransferases. Purification and characterization (1991), Biochem. J., 275, 327-334.
[Allen 1989] Allen, T.; Henschel, E.V.; Coons, T.; Cross, L.; Conley, J.; Ullman, B. Purification and characterization of the adenine phosphoribosyltransferase and hypoxanthine-guanine phosphoribosyltransferase activities from Leishmania donovani (1989), Mol. Biochem. Parasitol., 33, 273-281.
[Flaks 1963] Flaks, J.G. Nucleotide synthesis from 5-phosphoribosylpyrophosphate (1963), Methods Enzymol., 6, 136-158.
[Lukens 1957] Lukens, L.N.; Herrington, K.A. Enzymic formation of 6-mercaptopurine ribotide (1957), Biochim. Biophys. Acta, 24, 432-433.
[Olsen 1978] Olsen, A.S.; Milman, G. Hypoxanthine phosphoribosyltransferase from Chinese hamster brain and human erythrocytes (1978), Methods Enzymol., 51, 543-549.
[Hochstadt 1978] Hochstadt, J. Hypoxanthine phosphoribosyltransferase and guanine phosphoribosyltransferase from enteric bacteria (1978), Methods Enzymol., 51, 549-558.
[Veres 1985] Veres, G.; Monostori, E.; Rasko, I. Purification and characterisation of chicken brain hypoxanthine-guanine phosphoribosyltransferase (1985), FEBS Lett., 184, 299-303.
[Gutensohn 1976] Gutensohn, W.; Huber, M.; Jahn, H. Facilitated purification of hypoxanthine phosphoribosyltransferase (1976), Hoppe-Seyler's Z. Physiol. Chem., 357, 1379-1385.
[Arnold 1971] Arnold, W.J.; Kelley, W.N. Human hypoxanthine-guanine phosphoribosyltransferase. Purification and subunit structure (1971), J. Biol. Chem., 246, 7398-7404.
[Olsen 1974] Olsen, A.S.; Milman, G. Chinese hamster hypoxanthine-guanine phosphoribosyltransferase. Purification, structural, and catalytic properties (1974), J. Biol. Chem., 249, 4030-4037.
[Hughes 1975] Hughes, S.H.; Wahl, G.M.; Capecchi, M.R. Purification and characterization of mouse hypoxanthine-guanine phosphoribosyltransferase (1975), J. Biol. Chem., 250, 120-126.
[Olsen 1977] Olsen, A.S.; Milman, G. Human hypoxanthine phosphoribosyltransferase. Purification and properties (1977), Biochemistry, 16, 2501-2505.
[Aldritt 1986] Aldritt, S.M.; Wang, C.C. Purification and characterization of guanine phosphoribosyltransferase from Giardia lamblia (1986), J. Biol. Chem., 261, 8528-8533.
[Muench 1977] Muench, H.; Yoshida, A. Purification and characterization of human hypoxanthine/guanine phosphoribosyltransferase (1977), Eur. J. Biochem., 76, 107-112.
[Heroux 1999a] Heroux, A.; White, E.L.; Ross, L.J.; Davis, R.L.; Borhani, D.W. Crystal structure of Toxoplasma gondii hypoxanthine-guanine phosphoribosyltransferase with XMP, pyrophosphate, and two Mg2+ Ions Bound: insights into the catalytic mechanism (1999), Biochemistry, 38, 14495-14506.
[Jardim 1997] Jardim, A.; Ullman, B. The conserved serine-tyrosine dipeptide in Leishmania donovani hypoxanthine-guanine phosphoribosyltransferase is essential for catalytic activity (1997), J. Biol. Chem., 272, 8967-8973.
[Xu 1997] Xu, Y.; Eads, J.; Sacchettini, J.C.; Grubmeyer, C. Kinetic mechanism of human hypoxanthine-guanine phosphoribosyltransferase: rapid phosphoribosyl transfer chemistry (1997), Biochemistry, 36, 3700-3712.
[Munagala 1998a] Munagala, N.R.; Chin, M.S.; Wang, C.C. Steady-state kinetics of the hypoxanthine-guanine-xanthine phosphoribosyltransferase from Tritrichomonas foetus: the role of threonine-47 (1998), Biochemistry, 37, 4045-4051.
[Doyle 1998] Doyle, P.S.; Kanaani, J.; Wang, C.C. Hypoxanthine, guanine, xanthine phosphoribosyltransferase activity in Cryptosporidium parvum (1998), Exp. Parasitol., 89, 9-15.
[Munagala 1998b] Munagala, N.R.; Wang, C.C. Altering the purine specificity of hypoxanthine-guanine-xanthine phosphoribosyltransferase from Tritrichomonas foetus by structure-based point mutations in the enzyme protein (1998), Biochemistry, 37, 16612-16619.
[Shih 1998] Shih, S.; Hwang, H.Y.; Carter, D.; Stenberg, P.; Ullman, B. Localization and targeting of the Leishmania donovani hypoxanthine-guanine phosphoribosyltransferase to the glycosome (1998), J. Biol. Chem., 273, 1534-1541.
[Keough 1999] Keough, D.T.; Ng, A.L.; Winzor, D.J.; Emmerson, B.T.; de Jersey, J. Purification and characterization of Plasmodium falciparum hypoxanthine-guanine-xanthine phosphoribosyltransferase and comparison with the human enzyme (1999), Mol. Biochem. Parasitol., 98, 29-41.
[Page 1999] Page, J.P.; Munagala, N.R.; Wang, C.C. Point mutations in the guanine phosphoribosyltransferase from Giardia lamblia modulate pyrophosphate binding and enzyme catalysis (1999), Eur. J. Biochem., 259, 565-571.
[Sujay Subbayya 2000] Sujay Subbayya, I.N.; Sukumaran, S.; Shivashankar, K.; Balaram, H. Unusual substrate specificity of a chimeric hypoxanthine-guanine phosphoribosyltransferase containing segments from the Plasmodium falciparum and human enzymes (2000), Biochem. Biophys. Res. Commun., 272, 596-602.
[Wang 2001] Wang, F.; Shi, W.; Nieves, E.; Angeletti, R.H.; Schramm, V.L.; Grubmeyer, C. A transition-state analogue reduces protein dynamics in hypoxanthine-guanine phosphoribosyltransferase (2001), Biochemistry, 40, 8043-8054.
[Lee 2001] Lee, C.C.; Medrano, F.J.; Craig, S.P., 3rd; Eakin, A.E. Investigation of the functional role of active site loop II in a hypoxanthine phosphoribosyltransferase (2001), Biochim. Biophys. Acta, 1537, 63-70.
[Micheli 2002] Micheli, V.; Gathof, B.S.; Rocchigiani, M.; Jacomelli, G.; Sestini, S.; Peruzzi, L.; Notarantonio, L.; Cerboni, B.; Hayek, G.; Pompucci, G. Biochemical and molecular study of mentally retarded patient with partial deficiency of hypoxanthine-guanine phosphoribosyltransferase (2002), Biochim. Biophys. Acta, 1587, 45-52.
[You 2003] You, D.; Chen, Q.; Liang, Y.; An, J.; Li, R.; Gu, X.; Luo, M.; Su, X.D. Protein preparation, crystallization and preliminary X-ray crystallographic studies of a thermostable hypoxanthine-guanine phosphoribosyltransferase from Thermoanaerobacter tengcongensis (2003), Acta Crystallogr. Sect. D, 59, 1863-1865.
[Raman 2004] Raman, J.; Sumathy, K.; Anand, R.P.; Balaram, H. A non-active site mutation in human hypoxanthine guanine phosphoribosyltransferase expands substrate specificity (2004), Arch. Biochem. Biophys., 427, 116-122.
[Medrano 2003] Medrano, F.J.; Wenck, M.A.; Eakin, A.E.; Craig, S.P., 3rd Functional roles for amino acids in active site loop II of a hypoxanthine phosphoribosyltransferase (2003), Biochim. Biophys. Acta, 1650, 105-116.
[Butterworth 2004] Butterworth, A.C.; Medrano, F.J.; Eakin, A.E.; Craig, S.P., 3rd Saturation mutagenesis, complement selection, and steady-state kinetic studies illuminate the roles of invariant residues in active site loop I of the hypoxanthine phosphoribosyltransferase from Trypanosoma cruzi (2004), Biochim. Biophys. Acta, 1699, 87-94.
[Raman 2005] Raman, J.; Ashok, C.S.; Subbayya, S.I.; Anand, R.P.; Selvi, S.T.; Balaram, H. Plasmodium falciparum hypoxanthine guanine phosphoribosyltransferase. Stability studies on the product-activated enzyme (2005), FEBS J., 272, 1900-1911.
[Keough 2005] Keough, D.T.; Brereton, I.M.; de Jersey, J.; Guddat, L.W. The crystal structure of free human hypoxanthine-guanine phosphoribosyltransferase reveals extensive conformational plasticity throughout the catalytic cycle (2005), J. Mol. Biol., 351, 170-181.
[Zoref-Shani 2003] Zoref-Shani, E.; Bromberg, Y.; Hirsch, J.; Feinstein, S.; Frishberg, Y.; Sperling, O. A novel point mutation (I137T) in the conserved 5-phosphoribosyl-1-pyrophosphate binding motif of hypoxanthine-guanine phosphoribosyltransferase (HPRTJerusalem) in a variant of Lesch-Nyhan syndrome (2003), Mol. Genet. Metab., 78, 158-161.
[Zheng 2006] Zheng, K.C.; Yalowich, J.C.; Kagan, V.E.; Keohavong, P. Increased mutant frequencies in the HPRT gene locus of leukemia HL-60 cells treated with succinylacetone (2006), Cell Biol. Toxicol., 22, 361-370.
[Allegretta 2005] Allegretta, M.; Ardell, S.K.; Sullivan, L.M.; Jacobson, S.; Mortreux, F.; Wattel, E.; Albertini, R.J. HPRT mutations, TCR gene rearrangements, and HTLV-1 integration sites define in vivo T-cell clonal lineages (2005), Environ. Mol. Mutagen., 45, 326-337.
[Chaudhary 2005] Chaudhary, K.; Donald, R.G.; Nishi, M.; Carter, D.; Ullman, B.; Roos, D.S. Differential localization of alternatively spliced hypoxanthine-xanthine-guanine phosphoribosyltransferase isoforms in Toxoplasma gondii (2005), J. Biol. Chem., 280, 22053-22059.
[Kalra 2007] Kalra, S.; Paul, M.K.; Balaram, H.; Mukhopadhyay, A.K. Application of HPLC to study the kinetics of a branched bi-enzyme system consisting of hypoxanthine-guanine phosphoribosyltransferase and xanthine oxidase - an important biochemical system to evaluate the efficiency of the anticancer drug 6-mercaptopurine (2007), J. Chromatogr. B, 850, 7-14.
[Wu 2007] Wu, C.H.; Lai, H.M.; Yang, M.C.; Liaw, C.C.; Chang, S.J.; Ko, Y.C.; Chen, C.J. Identification of a new single-nucleotide mutation on the hypoxanthine-guanine phosphoribosyltransferase gene from 983 cases with gout in Taiwan (2007), J. Rheumatol., 34, 794-797.
[Larovere 2007] Larovere, L.E.; ONeill, J.P.; Randall, M.; Fairbanks, L.D.; Guelbert, N.; Czornyj, L.; de Kremer, R.D. Hypoxanthine-guanine phosphoribosyltransferase deficiency: biochemical and molecular findings in six Argentine patients (2007), Nucleosides Nucleotides Nucleic Acids, 26, 255-258.
[Kumar 2006] Kumar, P.R.; Mohankumar, M.N.; Hamza, V.Z.; Jeevanram, R.K. Dose-rate effect on the induction of HPRT mutants in human G0 lymphocytes exposed in vitro to gamma radiation (2006), Radiat. Res., 165, 43-50.
[Kinashi 2009] Kinashi, Y.; Suzuki, M.; Masunaga, S.; Ono, K. Bystander effect-induced mutagenicity in HPRT locus of CHO cells following BNCT neutron irradiation: characteristics of point mutations by sequence analysis (2009), Appl. Radiat. Isot., 67, S325-S327.
[Ea 2009] Ea, H.K.; Bardin, T.; Jinnah, H.A.; Aral, B.; Liote, F.; Ceballos-Picot, I. Severe gouty arthritis and mild neurologic symptoms due to F199C, a newly identified variant of the hypoxanthine guanine phosphoribosyltransferase (2009), Arthritis Rheum., 60, 2201-2204.
[Havla 2009] Havla, J.B.; Hill, C.E.; Abdel-Rahman, S.Z.; Richter, E. Evaluation of the mutagenic effects of myosmine in human lymphocytes using the HPRT gene mutation assay (2009), Food Chem. Toxicol., 47, 237-241.
[Ceballos-Picot 2009] Ceballos-Picot, I.; Mockel, L.; Potier, M.C.; Dauphinot, L.; Shirley, T.L.; Torero-Ibad, R.; Fuchs, J.; Jinnah, H.A. Hypoxanthine-guanine phosphoribosyl transferase regulates early developmental programming of dopamine neurons: implications for Lesch-Nyhan disease pathogenesis (2009), Hum. Mol. Genet., 18, 2317-2327.
[Bertelli 2009] Bertelli, M.; Alushi, B.; Veicsteinas, A.; Jinnah, H.A.; Micheli, V. Gene expression and mRNA editing of serotonin receptor 2C in brains of HPRT gene knock-out mice, an animal model of Lesch-Nyhan disease (2009), J. Clin. Neurosci., 16, 1061-1063.
[Keough 2009] Keough, D.T.; Hockova, D.; Holy, A.; Naesens, L.M.; Skinner-Adams, T.S.; Jersey, J.; Guddat, L.W. Inhibition of hypoxanthine-guanine phosphoribosyltransferase by acyclic nucleoside phosphonates: a new class of antimalarial therapeutics (2009), J. Med. Chem., 52, 4391-4399.
[Guibinga 2010] Guibinga, G.H.; Hsu, S.; Friedmann, T. Deficiency of the housekeeping gene hypoxanthine-guanine phosphoribosyltransferase (HPRT) dysregulates neurogenesis (2010), Mol. Ther., 18, 54-62.
[Yamada 2008] Yamada, Y.; Nomura, N.; Yamada, K.; Wakamatsu, N.; Kaneko, K.; Fujimori, S. Molecular analysis of hypoxanthine guanine phosphoribosyltransferase (HPRT) deficiencies: novel mutations and the spectrum of Japanese mutations (2008), Nucleosides Nucleotides Nucleic Acids, 27, 570-574.
[Canyuk 2008] Canyuk, B.; E-Wan, A.; Keawwijit, W.; Nualnoi, T.; Sirisatean, L.; Tansakul, P.; Tanthana, C. The role for glutamic acid at position 196 in human hypoxanthine phosphoribosyltransferase (HPRT) as investigated using site-directed mutagenesis (2008), Nucleosides Nucleotides Nucleic Acids, 27, 894-899.
[Gayathri 2008] Gayathri, P.; Sujay Subbayya, I.; Ashok, C.; Senthamizh Selvi, T.; Balaram, H.; Murthy, M. Crystal structure of a chimera of human and Plasmodium falciparum hypoxanthine guanine phosphoribosyltransferases provides insights into oligomerization (2008), Proteins, 73, 1010-1020.
[Baranowska-Bosiacka 2009] Baranowska-Bosiacka, I.; Dziedziejko, V.; Safranow, K.; Gutowska, I.; Marchlewicz, M.; Dolegowska, B.; Rac, M.E.; Wiszniewska, B.; Chlubek, D. Inhibition of erythrocyte phosphoribosyltransferases (APRT and HPRT) by Pb2+: a potential mechanism of lead toxicity (2009), Toxicology, 259, 77-83.
[Gogia 2011] Gogia, S.; Balaram, H.; Puranik, M. Hypoxanthine guanine phosphoribosyltransferase distorts the purine ring of nucleotide substrates and perturbs the pKa of bound xanthosine monophosphate (2011), Biochemistry, 50, 4184-4193.
[Garozzo 2010] Garozzo, R.; Sortino, M.A.; Vancheri, C.; Condorelli, D.F. Antiproliferative effects induced by guanine-based purines require hypoxanthine-guanine phosphoribosyltransferase activity (2010), Biol. Chem., 391, 1079-1089.
[Barjau Perez-Milicua 2015] Barjau Perez-Milicua, M.; Zenteno-Savin, T.; Crocker, D.E.; Gallo-Reynoso, J.P. Hypoxanthine-guanine phosphoribosyltransferase and inosine 5-monophosphate dehydrogenase activities in three mammalian species: aquatic (Mirounga angustirostris), semi-aquatic (Lontra longicaudis annectens) and terrestrial (Sus scrofa) (2015), Front. Physiol., 6, 212.
[Zhang 2016] Zhang, N.; Gong, X.; Lu, M.; Chen, X.; Qin, X.; Ge, H. Crystal structures of Apo and GMP bound hypoxanthine-guanine phosphoribosyltransferase from Legionella pneumophila and the implications in gouty arthritis (2016), J. Struct. Biol., 194, 311-316.
[Roy 2015b] Roy, S.; Karmakar, T.; Prahlada Rao, V.S.; Nagappa, L.K.; Balasubramanian, S.; Balaram, H. Slow ligand-induced conformational switch increases the catalytic rate in Plasmodium falciparum hypoxanthine guanine xanthine phosphoribosyltransferase (2015), Mol. Biosyst., 11, 1410-1424.
[Naesens 2013] Naesens, L.; Guddat, L.W.; Keough, D.T.; van Kuilenburg, A.B.; Meijer, J.; Vande Voorde, J.; Balzarini, J. Role of human hypoxanthine guanine phosphoribosyltransferase in activation of the antiviral agent T-705 (favipiravir) (2013), Mol. Pharmacol., 84, 615-629.
[Kang 2013] Kang, T.H.; Park, Y.; Bader, J.S.; Friedmann, T. The housekeeping gene hypoxanthine guanine phosphoribosyltransferase (HPRT) regulates multiple developmental and metabolic pathways of murine embryonic stem cell neuronal differentiation (2013), PLoS ONE, 8, e74967.
[Valsecchi 2016] Valsecchi, W.M.; Cousido-Siah, A.; Defelipe, L.A.; Mitschler, A.; Podjarny, A.; Santos, J.; Delfino, J.M. The role of the C-terminal region on the oligomeric state and enzymatic activity of Trypanosoma cruzi hypoxanthine phosphoribosyl transferase (2016), Biochim. Biophys. Acta, 1864, 655-666 .
[Acosta 2020] Acosta, J.; Del Arco, J.; Del Pozo, M.L.; Herrera-Tapias, B.; Clemente-Suarez, V.J.; Berenguer, J.; Hidalgo, A.; Fernandez-Lucas, J. Hypoxanthine-guanine phosphoribosyltransferase/adenylate kinase from Zobellia galactanivorans a bifunctional catalyst for the synthesis of nucleoside-5-mono-, di- and triphosphates (2020), Front. Bioeng. Biotechnol., 8, 677 .
[Lopez-Cruz 2016] Lopez-Cruz, R.I.; Crocker, D.E.; Gaxiola-Robles, R.; Bernal, J.A.; Real-Valle, R.A.; Lugo-Lugo, O.; Zenteno-Savin, T. Plasma hypoxanthine-guanine phosphoribosyl transferase activity in bottlenose dolphins contributes to avoiding accumulation of non-recyclable purines (2016), Front. Physiol., 7, 213 .
[Spacek 2017] Spacek, P.; Keough, D.T.; Chavchich, M.; Dracinsky, M.; Janeba, Z.; Naesens, L.; Edstein, M.D.; Guddat, L.W.; Hockova, D. Synthesis and evaluation of asymmetric acyclic nucleoside bisphosphonates as inhibitors of Plasmodium falciparum and human hypoxanthine-guanine-(xanthine) phosphoribosyltransferase (2017), J. Med. Chem., 60, 7539-7554 .
[Townsend 2018] Townsend, M.H.; Felsted, A.M.; Burrup, W.; Robison, R.A.; O'Neill, K.L. Examination of hypoxanthine guanine phosphoribosyltransferase as a biomarker for colorectal cancer patients (2018), Mol. Cell. Oncol., 5, e1481810 .
[Roy 2016] Roy, S.; Karmakar, T.; Nagappa, L.K.; Prahlada Rao, V.S.; Balasubramanian, S.; Balaram, H. Role of W181 in modulating kinetic properties of Plasmodium falciparum hypoxanthine guanine xanthine phosphoribosyltransferase (2016), Proteins, 84, 1658-1669 .